# Cyproheptadine hydrochloride (JP19/USP)
KEGG drug D02234
Also called: Cyproheptadine hydrochloride sesquihydrate; Periactin (TN)

[Properties]
* Formula: (C21H21N)2. 2HCl. 3H2O
* Exact mass: 700.3198
* Mol weight: 701.76

[Efficacy]
* Antiallergic, Antipruritic, H1 receptor antagonist, Serotonin receptor antagonist

[Diseases]
* Perennial and seasonal allergic rhinitis

[Targets]
* HRH1
* HTR2
* HTR1

[Pathways of the targets]
* Neuroactive ligand-receptor interaction (hsa04080)
* Serotonergic synapse (hsa04726)
* Inflammatory mediator regulation of TRP channels (hsa04750)

[Class]
* Anti-allergic agent
* DG01557  Histamine receptor antagonist
* DG01482  Histamine receptor H1 antagonist

[Products]
* CYPROHEPTADINE (Chartwell RX), CYPROHEPTADINE HYDROCHLORIDE (A-S Medication Solutions), CYPROHEPTADINE HYDROCHLORIDE (A-S Medication Solutions), CYPROHEPTADINE HYDROCHLORIDE (Amneal Pharmaceuticals of New York LLC), CYPROHEPTADINE HYDROCHLORIDE (Atlantic Biological Corp.), CYPROHEPTADINE HYDROCHLORIDE (AvPAK), CYPROHEPTADINE HYDROCHLORIDE (Bryant Ranch Prepack), CYPROHEPTADINE HYDROCHLORIDE (Bryant Ranch Prepack), CYPROHEPTADINE HYDROCHLORIDE (Bryant Ranch Prepack), CYPROHEPTADINE HYDROCHLORIDE (Bryant Ranch Prepack), CYPROHEPTADINE HYDROCHLORIDE (Bryant Ranch Prepack), CYPROHEPTADINE HYDROCHLORIDE (Bryant Ranch Prepack), CYPROHEPTADINE HYDROCHLORIDE (Chartwell RX), CYPROHEPTADINE HYDROCHLORIDE (Golden State Medical Supply), CYPROHEPTADINE HYDROCHLORIDE (Ingenus Pharmaceuticals LLC), CYPROHEPTADINE HYDROCHLORIDE (PD-Rx Pharmaceuticals), CYPROHEPTADINE HYDROCHLORIDE (Patrin Pharma), CYPROHEPTADINE HYDROCHLORIDE (QPharma), CYPROHEPTADINE HYDROCHLORIDE (QPharma), CYPROHEPTADINE HYDROCHLORIDE (QUAGEN PHARMACEUTICALS LLC), CYPROHEPTADINE HYDROCHLORIDE (QUAGEN PHARMACEUTICALS LLC), CYPROHEPTADINE HYDROCHLORIDE (REMEDYREPACK), CYPROHEPTADINE HYDROCHLORIDE (REMEDYREPACK), CYPROHEPTADINE HYDROCHLORIDE (Rising Pharma Holdings), CYPROHEPTADINE HYDROCHLORIDE (Rising Pharma Holdings), CYPROHEPTADINE HYDROCHLORIDE (Strides Pharma Science Limited), CYPROHEPTADINE HYDROCHLORIDE (TRUPHARMA), CYPROHEPTADINE HYDROCHLORIDE (Tris Pharma), CYPROHEPTADINE HYDROCHLORIDE (UNICHEM PHARMACEUTICALS (USA)), CYPROHEPTADINE HYDROCHLORIDE (Zydus Lifesciences Limited), CYPROHEPTADINE HYDROCHLORIDE (Zydus Pharmaceuticals USA), CYPROHEPTADINE HYDROCHLORIDE SOLUTION (Method Pharmaceuticals)

[Classification]
* Anatomical Therapeutic Chemical (ATC) classification > R RESPIRATORY SYSTEM > R06 ANTIHISTAMINES FOR SYSTEMIC USE > R06A ANTIHISTAMINES FOR SYSTEMIC USE > R06AX Other antihistamines for systemic use > R06AX02 Cyproheptadine
* USP drug classification > Respiratory Tract/Pulmonary Agents > Antihistamines > Histamine (H1) Receptor Antagonists, Sedating > Cyproheptadine
* Therapeutic category of drugs in Japan > 4  Agents affecting cellular function > 44  Allergic agents > 441  Antihistamines > 4419  Others
* Drug groups > Anti-allergic agent > DG01557  Histamine receptor antagonist > DG01482  Histamine receptor H1 antagonist > DG01109  Cyproheptadine
* Drug classes > Anti-allergic agent > DG01482  Histamine receptor H1 antagonist
* Target-based classification of drugs > G Protein-coupled receptors > Rhodopsin family > Histamine > HRH1
* Target-based classification of drugs > G Protein-coupled receptors > Rhodopsin family > Serotonin > HTR1
* Target-based classification of drugs > G Protein-coupled receptors > Rhodopsin family > Serotonin > HTR2
* Drugs listed in the Japanese Pharmacopoeia > Chemicals

[Comment]
* Tricyclic, loratadine derivative
* Therapeutic category: 4419
* ATC code: R06AX02
* Chemical structure group: DG01109
* Product (DG01109): D02234<JP/US>

[Cross-references]
* CAS: 41354-29-4
* PubChem: 7849293
* ChEBI: 650917
* LigandBox: D02234
* J-GLOBAL: J2.221.455A
